MNXR115195: [pyruvate dehydrogenase (acetyl-transferring)] kinase

Reaction: a [pyruvate dehydrogenase E1 alpha subunit]-O-phospho-L-serine (MNXM1089813) + H(+) (MNXM1) + ADP (MNXM40333) = a [pyruvate dehydrogenase E1 alpha subunit]-L-serine (MNXM1089814) + ATP (MNXM3)
Mass and charge balanced.
Compounds:
- a [pyruvate dehydrogenase E1 alpha subunit]-O-phospho-L-serine (MNXM1089813; metacycM:Pyruvate-Dehydrogenase-Phosphoserine), C3H4NO5P*2, charge -2, SMILES [*]N[C@@H](COP(=O)([O-])[O-])C([*])=O
- H(+) (MNXM1; mnx:PROTON), H, charge 1, SMILES [H+]
- ADP (MNXM40333; chebi:456216), C10H12N5O10P2, charge -3, SMILES NC1=NC=NC2=C1N=CN2[C@@H]1O[C@H](COP(=O)([O-])OP(=O)([O-])[O-])[C@@H](O)[C@H]1O
- a [pyruvate dehydrogenase E1 alpha subunit]-L-serine (MNXM1089814; metacycM:Pyruvate-dehydrogenase-L-serine), C3H5NO2*2, charge 0, SMILES [*]N[C@@H](CO)C([*])=O
- ATP (MNXM3; chebi:30616), C10H12N5O13P3, charge -4, SMILES NC1=NC=NC2=C1N=CN2[C@@H]1O[C@H](COP(=O)([O-])OP(=O)([O-])OP(=O)([O-])[O-])[C@@H](O)[C@H]1O
EC numbers: 2.7.11.2 ([pyruvate dehydrogenase (acetyl-transferring)] kinase)

The same reaction in each source database:
- MetaCyc 2.7.11.2-RXN: ATP + a [pyruvate dehydrogenase E1 alpha subunit]-L-serine => ADP + a [pyruvate dehydrogenase E1 alpha subunit]-O-phospho-L-serine + H+
